2 reactions in ModelSEED biochemistry, ordered through shared intermediates.

1. L-Lysine:pyruvate aminotransferase (rxn00315): Pyruvate + L-Lysine <=> L-Alanine + Allysine. EC 2.6.1.71; dG'0 -0.6 +/- 0.6 kcal/mol (eQuilibrator)
2. (S)-2-Amino-6-oxohexanoate hydro-lyase (spontaneous) (rxn01664): H2O + H+ + delta1-Piperideine-6-L-carboxylate <=> Allysine. EC 1.4.1.18

The MetaCyc pathway above is L-lysine degradation IX.
Classes: L-lysine Degradation; Proteinogenic Amino Acid Degradation; Amino Acid Degradation; Degradation/Utilization/Assimilation
Contained in: superpathway of L-lysine degradation